Category: relaxin
Organism: Homo sapiens
Source: HGNC, functional category of intercellular communication
Parent category: receptor

Members (4):
1. RXFP1, RXFP2, RXFP3, RXFP4